autonomics_model (CellML model, repository biosimulations/biosimulations-physiome)

Autonomic Control Of The Circulation Autonomic control of the circulation primarily operates through the sympathetic system, though to a slight extent through parasympathetic signals to the heart. These have been lumped together, and there are basically three separate feedback mechanisms in this computational block. These are: (1) feedback from the baroreceptor control system; (2) feedback from the peripheral chemoreceptors in the carotid and aortic bodies,; and (3) feedback control of the circulatory system caused by central nervous system ischemia, that is, ischemia of the vasomotor center of the brainstem. Several other inputs that affect the autonomic nervous system are also included. These are: activation of the autonomic nervous system during exercise; baroreceptor feedback effects from pulmonary artery pressure (PPA), left atrial pressure (PLA), and an effect of low blood PO2 (PO2ART). Note: Not shown in the diagram is also a variable (STA) that is normally zero. When it is set to any level above zero, the value of the general autonomic multiplier (AU) becomes fixed to the value of STA. WHERE DO I PUT THIS NOTE?????
Encapsulation grouping component containing all the components in the Autonomics Model. The inputs and outputs of the Autonomics Model must be passed by this component.
AU1: Calculation of the effective systemic arterial pressure (PA1) by subtracting any pressure drop (EXE) between the output point of the heart where the pressure is equal to PA and the remainder of the aortic tree where the pressure will be equal to PA1. This block allows simulation of aortic constriction at its root. AU2: A block that will allow one to set the effective systemic arterial pressure (PA1) to any constant value desired by increasing the value CRRFLX to any value above zero. As long as it remains at zero, there is no effect.
AU1: Calculation of the effective systemic arterial pressure (PA1) by subtracting any pressure drop (EXE) between the output point of the heart where the pressure is equal to PA and the remainder of the aortic tree where the pressure will be equal to PA1. This block allows simulation of aortic constriction at its root. AU2: A block that will allow one to set the effective systemic arterial pressure (PA1) to any constant value desired by increasing the value CRRFLX to any value above zero. As long as it remains at zero, there is no effect.
AU4: Calculation of the nervous output from the chemoreceptors (AUC) at the different systemic arterial pressure levels (PA1). AU19: Sensitivity control for increasing or decreasing the degree of response of AUC to chemoreceptor nervous output.
AU4: Calculation of the nervous output from the chemoreceptors (AUC) at the different systemic arterial pressure levels (PA1). AU19: Sensitivity control for increasing or decreasing the degree of response of AUC to chemoreceptor nervous output.

Component pressure_driving_autonomic_receptors
  PA1 = {CRRFLX if CRRFLX > 1e-07; otherwise PA - EXE}
Component chemoreceptors_effect_of_PA
  AUC = {0.005 * (80 - PA1) * AUC1 if PA1 < 80 and PA1 >= 40; 0.2 * AUC1 if PA1 < 40; otherwise 0}
Component chemoreceptors_effect_of_art_PO2
  AUC2 = {O2CHMO * (80 - PO2ART) if PO2ART < 80 and PO2ART >= 40; O2CHMO * 40 if PO2ART < 40; otherwise 0}
  AUC3 = AUC + AUC2
Component arterial_baroreceptor_reflex
  values: AU4 = AU4_init, AU6 = AU6_init
  AUB = {0.016667 * (160 - PA1) if PA1 < 160 and PA1 >= 80; 1.3336 if PA1 < 80; otherwise 0}
  A1B = (AUB - 1) * AUX + 1
  AU6A = A1B - AU4
  d(AU6)/dtime = (AU6A - AU6) / BAROTC
  AU6C = AU6
Component CNS_ischemic_reflex
  AUN = {0.04 * (40 - PA1) * AUN1 if PA1 < 40; otherwise 0}
Component autonomic_response_to_vasculature_pressure
  AULP = (15 / (PLA + PRA + PPA) - 1) * AULPM + 1
Component autonomic_response_to_exercise
  AUEX = EXC^EXCXP
Component total_autonomic_stimulation
  AUTTL1 = (AUEX * AULP * (AUC3 + AU6C + AUN) - 1) * EXCML + 1
  AUTTL = {0 if AUTTL1 < 0; otherwise AUTTL1}
Component actual_autonomic_stimulation
  values: AU1 = AU1_init
  DAU = (AUTTL - AU1) / AUDMP
  d(AU1)/dtime = DAU
  AUT = AUMAX - (AUMAX - 1) / exp(AUSLP * (AU1 - 1))
  AU = {AUMIN if AUT < AUMIN; otherwise AUT}
Component autonomic_drive_on_target_organs_and_tissues
  VVR = VV9 - AU * AUL + AUL
  AUO = AU - 1
  AUH = AUO * AUV + 1
  AUR = AUO * AUS + 1
  AOM = AUO * O2A + 1
  AUM = (AUO * AUM1 + 1)^AUM2
  AVE = AUO * AUY + 1